# ADGRE2
Organism: Homo sapiens
Protein name: Adhesion G protein-coupled receptor E2

Ligands in cell-cell communication lists:
CD55 (Complement decay-accelerating factor): listed by CellTalkDB, LIANA consensus, LRdb, NicheNet v2, OmniPath ligrecextra; PMID 9064337
ITGAV+ITGB3: listed by CellChatDB v2, CellPhoneDB v5, OmniPath ligrecextra; ADGRE signalling; cell-cell contact; Signaling by Integrin; ligand-receptor; PMID 31462748
THY1 (Thy-1 membrane glycoprotein): listed by CellChatDB v2, CellPhoneDB v5, OmniPath ligrecextra; ADGRE signalling; cell-cell contact; Adhesion by antigen THY1; adhesion-adhesion; PMID 31462748
ITGAV+ITGB1: listed by CellChatDB v2, OmniPath ligrecextra; ADGRE signalling; cell-cell contact; PMID 31462748
Glycerol: listed by MetaLinksDB; metabolite binding; score 598
ITGB1+ITGAV: listed by CellPhoneDB v5; Signaling by Integrin; ligand-receptor
Sulfate: listed by MetaLinksDB; metabolite binding; score 599